# Ganglioside GalNAc-GD1a(NeuGc/NeuAc)(d18:1(4E))

SwissLipids class SLM:000758427.
Synonyms: N-acetyl-beta-D-galactosaminyl-(1->4)-[alpha-N-glycoloylneuraminosyl-(2->3)]-beta-D-galactosyl-(1->3)-N-acetyl-beta-D-galactosaminyl-(1->4)-[N-acetyl-alpha-neuraminosyl-(2->3)]-beta-D-galactosyl-(1->4)-beta-D-glucosyl-(1<->1')-ceramide(d18:1(4E))(2-)
Parent class: N-acetyl-beta-D-galactosaminyl-(1->4)-[alpha-N-glycoloylneuraminosyl-(2->3)]-beta-D-galactosyl-(1->3)-N-acetyl-beta-D-galactosaminyl-(1->4)-[N-acetyl-alpha-neuraminosyl-(2->3)]-beta-D-galactosyl-(1->4)-beta-D-glucosyl-(11')-ceramide(2-)
Formula: C75H124N5O45R
SMILES: [C@@]1(O[C@H]2[C@H]([C@H](O[C@H]([C@@H]2O)O[C@@H]3[C@H](O[C@@H](OC[C@@H]([C@@H](/C=C/CCCCCCCCCCCCC)O)NC(=O)*)[C@@H]([C@H]3O)O)CO)CO)O[C@H]4[C@@H]([C@H]([C@@H](O)[C@H](O4)CO)O[C@@H]5O[C@@H]([C@@H]([C@@H]([C@H]5O)O[C@]6(O[C@]([C@@H]([C@H](C6)O)NC(CO)=O)([C@@H]([C@@H](CO)O)O)[H])C([O-])=O)O[C@H]7[C@@H]([C@H]([C@@H](O)[C@H](O7)CO)O)NC(C)=O)CO)NC(C)=O)(O[C@]([C@H](NC(=O)C)[C@H](C1)O)([C@@H]([C@H](O)CO)O)[H])C([O-])=O
ChEBI: CHEBI:142008
Lipid structures in the class: 85